Protein MTL1 (MTL1, UniProt P53214)

Organism: Saccharomyces cerevisiae S288C

Regulation:
Protein MTL1 activates (+) RHO1 GDP-GTP exchange protein 1
Protein MTL1 activates (+) RHO1 GDP-GTP exchange protein 2

Function:
Putative plasma membrane sensor; involved in cell integrity signaling and stress response during glucose starvation and oxidative stress; has structural and functional similarity to Mid2p; MTL1 has a paralog, MID2, that arose from the whole genome duplication. - Yeast Genome